MNXR130814: D-stereospecific aminopeptidase

Reaction: D-alanine (MNXM1105731) + L-alanine (MNXM1105732) = D-Alanyl-L-alanine (MNXM167541) + H2O (WATER)
Not balanced or not checked.
Compounds:
- D-alanine (MNXM1105731; chebi:57416), C3H7NO2, charge 0, SMILES C[C@@H]([NH3+])C(=O)[O-]
- L-alanine (MNXM1105732; chebi:57972), C3H7NO2, charge 0, SMILES C[C@H]([NH3+])C(=O)[O-]
- D-Alanyl-L-alanine (MNXM167541; sabiorkM:27016)
- H2O (WATER; mnx:WATER), H2O, charge 0, SMILES [H]O[H]
EC numbers: 3.4.11.19 (D-stereospecific aminopeptidase)

The same reaction in each source database:
- SABIO-RK 11813: H2O + D-Alanyl-L-alanine = L-Alanine + D-Alanine
